Cadmium Chloride
Fundulus lima, Comparative Toxicogenomics Database, MeSH D019256

Cadmium Chloride results in decreased activity of protein:
- ABCC2 (PMID 11961059)

Interactions in context:
- bisindolylmaleimide I inhibits the reaction [Cadmium Chloride results in decreased activity of ABCC2 protein] (PMID 11961059)
- Nifedipine inhibits the reaction [Cadmium Chloride results in decreased activity of ABCC2 protein] (PMID 11961059)
- RES 701-1 inhibits the reaction [Cadmium Chloride results in decreased activity of ABCC2 protein] (PMID 11961059)
